CD46
Organism: Homo sapiens
Protein name: Membrane cofactor protein

Receptors in cell-cell communication lists:
1. JAG1 (Protein jagged-1): listed by CellChatDB (via LIANA), CellChatDB v2, Cellinker (via LIANA); most lists have ligand and receptor the other way round; CD46 signalling; cell-cell contact; PMID 23086448